iUMNK88_1353: Nitrogen Metabolism
Organism: Escherichia coli UMNK88
13 reactions and 16 genes.

1. 4-(2-Aminoethyl)-1,2-benzenediol:oxygen oxidoreductase(deaminating)(flavin-containing), EC 1.4.3.4, 1.4.9.2, 1.4.3.21, 1.4.99.4
   Dopamine + H2O + O2 => 3,4-Dihydroxyphenylacetaldehyde + Hydrogen peroxide + Ammonium  (periplasm)
   Genes: UMNK88_1793
   Rhea 27949, 27947; KEGG R04300; MetaNetX MNXR94989

2. Allantoinase, EC 3.5.2.5
   Allantoin + H2O => Allantoate + H+  (cytosol)
   Genes: allB
   Rhea 30822, 30821; MetaNetX MNXR95769

3. Cyanate aminohydrolase, EC 4.2.1.104
   Cyanate + 3 H+ + Bicarbonate => 2 CO2 + Ammonium  (cytosol)
   Genes: cynS
   Rhea 11123, 11122; KEGG R10079; MetaNetX MNXR138188

4. Nitrate reductase (Ubiquinol-8)
   Nitrate [periplasm] + Ubiquinol-8 [cytosol] => H2O [periplasm] + Nitrite [periplasm] + Ubiquinone-8 [cytosol]
   Genes: (UMNK88_2750 and napA) and UMNK88_2749 and UMNK88_2752 and UMNK88_2751
   Rhea 29126, 29125; MetaNetX MNXR101987

5. Nitrite Reductase (Ubiquinole-8, periplasm)
   2 H+ [periplasm] + Nitrite [periplasm] + 3 Ubiquinol-8 [cytosol] => 2 H2O [periplasm] + Ammonium [periplasm] + 3 Ubiquinone-8 [cytosol]
   Genes: UMNK88_4931 and nrfB and nrfC and nrfD
   Rhea 29157, 29155; MetaNetX MNXR102064

6. Nitrite Reductase (Menaquinole-8, periplasm)
   2 H+ [periplasm] + 3 Menaquinol 8 [cytosol] + Nitrite [periplasm] => 2 H2O [periplasm] + 3 Menaquinone 8 [cytosol] + Ammonium [periplasm]
   Genes: UMNK88_4931 and nrfB and nrfC and nrfD
   Rhea 29164, 29166; MetaNetX MNXR102065

7. Nitrate reductase (Menaquinol-8) (periplasm), EC 1.7.99.4
   Menaquinol 8 [cytosol] + Nitrate [periplasm] => H2O [periplasm] + Menaquinone 8 [cytosol] + Nitrite [periplasm]
   Genes: (UMNK88_2750 and napA) and UMNK88_2749
   MetaNetX MNXR101989

8. Nitric oxide dioxygenase, EC 1.14.12.17
   NADH + 2 Nitric oxide + 2 O2 => H+ + NAD+ + 2 Nitrate  (cytosol)
   Genes: UMNK88_3205
   Rhea 19472, 19469; KEGG R05724; MetaNetX MNXR101996

9. Nitric oxide dioxygenase, EC 1.14.12.17
   NADPH + 2 Nitric oxide + 2 O2 => H+ + NADP+ + 2 Nitrate  (cytosol)
   Genes: UMNK88_3205
   Rhea 19465, 19467; KEGG R05725; MetaNetX MNXR101997

10. NADH:flavorubredoxin oxidoreductase, EC 1.7.1.14
   H+ + NADH + 2 Nitric oxide => H2O + Nitrous oxide + NAD+  (cytosol)
   Genes: UMNK88_3382 and UMNK88_3383
   Rhea 29610, 29609; KEGG R02492; MetaNetX MNXR101954

11. Phenethylamine oxidase, EC 1.4.3.4, 1.4.3.22, 1.4.3.21, 1.4.3.6
   H2O + O2 + Phenethylamine => Hydrogen peroxide + Ammonium + Phenylacetaldehyde  (periplasm)
   Genes: UMNK88_1793
   Rhea 25268, 25267; KEGG R02613; MetaNetX MNXR102461

12. Tyramine:oxygen oxidoreductase(deaminating)(flavin-containing) (periplasm), EC 1.4.3.4, 1.4.3.22, 1.4.9.2, 1.4.3.21, 1.4.99.4
   H2O + O2 + Tyramine => 4-Hydroxyphenylacetaldehyde + Hydrogen peroxide + Ammonium  (periplasm)
   Genes: UMNK88_1793
   Rhea 30593, 30594; KEGG R02382; MetaNetX MNXR104996

13. Ureidoglycolate hydrolase, EC 3.5.3.19, 3.5.1.116
   H2O + 2 H+ + (-)-Ureidoglycolate => CO2 + Glyoxylate + 2 Ammonium  (cytosol)
   Genes: UMNK88_556
   Rhea 19811, 19810; KEGG R00469; MetaNetX MNXR105091